OR10H2: pathway-derived functional interactions
Reactome functional interaction network. Organism: Homo sapiens.

OR10H2 is functionally linked, without direction, to [same complex, shared input] GNAL, GNB1, GNG13.